Receptor: Cd47
Organism: Mus musculus
Protein name: Leukocyte surface antigen CD47

Ligands in cell-cell communication lists:
Thbs1 (Thrombospondin-1): listed by Baccin 2020, Cain 2020, CellChatDB v2, CellTalkDB, ConnectomeDB2025, LIANA mouse consensus, NicheNet v1, Skelly 2018; THBS signalling; ecm-receptor; KEGG: mmu04512; ecm ligand; curators' verdict: correct; PMID 18156939, 19004835, 26813769, 10397731, 11980922, 8550562, 9169439
Thbs2 (Thrombospondin-2): listed by Baccin 2020, Cain 2020, CellChatDB v2, LIANA mouse consensus, NicheNet v1, Skelly 2018; THBS signalling; ecm-receptor; KEGG: mmu04512; ecm ligand; curators' verdict: correct; PMID 8550562
Col4a3 (Collagen alpha-3(IV) chain): listed by Baccin 2020, Cain 2020, ConnectomeDB2025, LIANA mouse consensus, Skelly 2018; inferred from the human pair; secreted ligand; curators' verdict: not expressed; PMID 10493512
Comp (Cartilage oligomeric matrix protein): listed by CellChatDB v2, CellTalkDB, ConnectomeDB2025, LIANA mouse consensus, NicheNet v1; THBS signalling; ecm-receptor; KEGG: mmu04512; inferred from the human pair; PMID 20033473
Col4a1 (Collagen alpha-1(IV) chain): listed by Cain 2020, LIANA mouse consensus, Skelly 2018
Col4a4 (Collagen alpha-4(IV) chain): listed by Cain 2020, LIANA mouse consensus, Skelly 2018
Col4a5 (Collagen alpha-5(IV) chain): listed by Cain 2020, LIANA mouse consensus, Skelly 2018
Col4a6: listed by Cain 2020, LIANA mouse consensus, Skelly 2018
Sirpa (Tyrosine-protein phosphatase non-receptor type substrate 1): listed by Baccin 2020, ConnectomeDB2025, LIANA mouse consensus; membrane ligand; curators' verdict: correct; PMID 10572074, 19144521
Vtn (Vitronectin): listed by Cain 2020, LIANA mouse consensus, Skelly 2018
Sirpb1a: listed by CellChatDB v2, ConnectomeDB2025; SIRP signalling; cell-cell contact; inferred from the human pair; PMID 15294972
Thbs4 (Thrombospondin-4): listed by CellChatDB v2, LIANA mouse consensus; THBS signalling; ecm-receptor; KEGG: mmu04512
App (Amyloid-beta precursor protein): listed by CellTalkDB; PMID 21203512
Clstn1 (Calsyntenin-1): listed by NicheNet v1; predicted
Itgb1 (Integrin beta-1): listed by NicheNet v1; predicted
Sirpb1b: listed by CellChatDB v2; SIRP signalling; cell-cell contact; PMID 15294972
Sirpb1c: listed by CellChatDB v2; SIRP signalling; cell-cell contact; PMID 15294972
Thbs3 (Thrombospondin-3): listed by CellChatDB v2; THBS signalling; ecm-receptor; KEGG: mmu04512